1-deoxy-D-xylulose 5-phosphate biosynthesis in Salmonella typhi

Class: Metabolic intermediate biosynthesis

Sub-pathway: 1-deoxy-D-xylulose 5-phosphate from D-glyceraldehyde 3-phosphate and pyruvate
Step 1 of 1: 1-deoxy-D-xylulose-5-phosphate synthase, gene dxs (STY0461), UniProt Q8Z8X3, EC 2.2.1.7
  D-glyceraldehyde 3-phosphate + pyruvate + H(+) = 1-deoxy-D-xylulose 5-phosphate + CO2 [RHEA:12605]
  Cofactors: Mg(2+), thiamine diphosphate
  Function: Catalyzes the acyloin condensation reaction between C atoms 2 and 3 of pyruvate and glyceraldehyde 3-phosphate to yield 1-deoxy-D-xylulose-5-phosphate (DXP).
  Evidence for the pathway: by sequence model
